Organism: Haloferax volcanii (strain ATCC 29605 / DSM 3757 / JCM 8879 / NBRC 14742 / NCIMB 2012 / VKM B-1768 / DS2) (Halobacterium volcanii)

Sub-pathway: L-histidine from 5-phospho-alpha-D-ribose 1-diphosphate
Step 7 of 9: Histidinol-phosphate aminotransferase, gene hisC (HVO_1295), UniProt P17736, EC 2.6.1.9
  L-histidinol phosphate + 2-oxoglutarate = 3-(imidazol-4-yl)-2-oxopropyl phosphate + L-glutamate [RHEA:23744]
  Cofactors: pyridoxal 5'-phosphate

Pathway: L-histidine biosynthesis (amino-acid biosynthesis) in Haloferax volcanii (strain ATCC 29605 / DSM 3757 / JCM 8879 / NBRC 14742 / NCIMB 2012 / VKM B-1768 / DS2) (Halobacterium volcanii).
